Signed pathway graph from BioCarta. Organism: Homo sapiens.

TIF2/TRAP220/PPAR-gamma/PBP/RXR activates transcription of (+) LPL
TIF2/TRAP220/PPAR-gamma/PBP/RXR promotes (+) fat cell differentiation (process)
NCOA2 suppresses (-) fatty acid oxidation (process)
RXR/PPAR-gamma/PGC1-alpha/SRC1/CBP/p300 promotes (+) fatty acid oxidation (process)

Genes (2): LPL, NCOA2

Pathway: role of ppar-gamma coactivators in obesity and thermogenesis